A compound

[Properties]
  Formula: C15H24
  Exact mass: 204.1878
  Mol weight: 204.35

[Reactions]
  trans,trans-Farnesyl diphosphate <=> this compound + Diphosphate (R09525, EC 4.2.3.65)

[Classification]
  Lipids > PR  Prenol lipids > PR01 Isoprenoids > PR0103 C15 isoprenoids (sesquiterpenes) > PR010306 Bisabolane sesquiterpenoids
  Phytochemical compounds > Terpenoids > Sesquiterpenoids (C15) > Others

Name of this compound: Zingiberene
KEGG compound C09750
Also called: alpha-Zingiberene

[Cross-references]
  CAS: 495-60-3
  PubChem: 11938
  LIPIDMAPS: LMPR0103060002
  KNApSAcK: C00003204
  NIKKAJI: J17.884E
